NAP1L5: innate immunity interactions
Curated in InnateDB. Organism: Homo sapiens.

- IKBKG interacts with NAP1L5 (physical association). protein array, PMID 20098747